Left side:
- Ca(2+) [calcium(2+)] (inside): CHEBI:29108; formula Ca, charge 2; SMILES [Ca+2]
- n x H(+) [hydron] (outside): CHEBI:15378; formula H, charge 1; SMILES [H+]
Right side:
- Ca(2+) [calcium(2+)] (outside): CHEBI:29108; formula Ca, charge 2; SMILES [Ca+2]
- n x H(+) [hydron] (inside): CHEBI:15378; formula H, charge 1; SMILES [H+]
Reaction SMILES (left to right): [Ca+2].[H+].[H+].[H+].[H+].[H+]>>[Ca+2].[H+].[H+].[H+].[H+].[H+]
Status: approved, transport across a membrane, chemically balanced.

Enzymes curated in Swiss-Prot (5 proteins, 5 organisms):
- Saccharomyces cerevisiae (strain ATCC 204508 / S288c) (Baker's yeast): GDT1, Divalent cation/proton antiporter GDT1 (P38301; experimental; PMID:36963491, PMID:27075443)
- Homo sapiens (Human): TMEM165, Putative divalent cation/proton antiporter TMEM165 (Q9HC07; curator inference; PMID:32047108)
- Mus musculus (Mouse): Tmem165, Putative divalent cation/proton antiporter TMEM165 (P52875; by similarity)
- Rattus norvegicus (Rat): Tmem165, Putative divalent cation/proton antiporter TMEM165 (Q4V899; by similarity)
- Toxoplasma gondii (strain ATCC 50611 / Me49): TGME49_319550, Divalent cation/proton antiporter CAXL1 (A0A125YZ71; by similarity)

Literature: PMID:36963491

These participants make up RHEA:76631: Ca(2+)(in) + n H(+)(out) = Ca(2+)(out) + n H(+)(in)
General form of 2 reaction(s):
- Ca(2+)(in) + H(+)(out) = Ca(2+)(out) + H(+)(in) (RHEA:71799)
- Ca(2+)(in) + 2 H(+)(out) = Ca(2+)(out) + 2 H(+)(in) (RHEA:72199)
